Reaction: Quillaic acid 3-O-beta-D-xylosyl-1,3-(beta-D-galactosyl-1,2)-beta-D-glucuronide-28-O-beta-D-xylosyl-1,4-alpha-L-rhamnosyl-1,2-beta-D-fucoside + UDP-apiose <=> Quillaic acid 3-O-beta-D-xylosyl-1,3-(beta-D-galactosyl-1,2)-beta-D-glucuronide-28-O-beta-D-apiosyl-1,3-beta-D-xylosyl-1,4-alpha-L-rhamnosyl-1,2-beta-D-fucoside + UDP
KEGG reaction R13162

[Equation]
Quillaic acid 3-O-beta-D-xylosyl-1,3-(beta-D-galactosyl-1,2)-beta-D-glucuronide-28-O-beta-D-xylosyl-1,4-alpha-L-rhamnosyl-1,2-beta-D-fucoside + UDP-apiose <=> Quillaic acid 3-O-beta-D-xylosyl-1,3-(beta-D-galactosyl-1,2)-beta-D-glucuronide-28-O-beta-D-apiosyl-1,3-beta-D-xylosyl-1,4-alpha-L-rhamnosyl-1,2-beta-D-fucoside + UDP

[Compounds]
UDP (C00015, C9H14N2O12P2)
UDP-apiose (C01623, C14H22N2O16P2)
Quillaic acid 3-O-beta-D-xylosyl-1,3-(beta-D-galactosyl-1,2)-beta-D-glucuronide-28-O-beta-D-xylosyl-1,4-alpha-L-rhamnosyl-1,2-beta-D-fucoside (C22660, C64H100O32)
Quillaic acid 3-O-beta-D-xylosyl-1,3-(beta-D-galactosyl-1,2)-beta-D-glucuronide-28-O-beta-D-apiosyl-1,3-beta-D-xylosyl-1,4-alpha-L-rhamnosyl-1,2-beta-D-fucoside (C22664, C69H108O36)

[Substrate-product pairs]
Quillaic acid 3-O-beta-D-xylosyl-1,3-(beta-D-galactosyl-1,2)-beta-D-glucuronide-28-O-beta-D-xylosyl-1,4-alpha-L-rhamnosyl-1,2-beta-D-fucoside / Quillaic acid 3-O-beta-D-xylosyl-1,3-(beta-D-galactosyl-1,2)-beta-D-glucuronide-28-O-beta-D-apiosyl-1,3-beta-D-xylosyl-1,4-alpha-L-rhamnosyl-1,2-beta-D-fucoside (RC00049)

[Pathways]
Biosynthesis of various plant secondary metabolites (map00999)
Metabolic pathways (map01100)
Biosynthesis of secondary metabolites (map01110)

[Modules]
QS-7 biosynthesis, 2,3-epoxysqualene => QS-7 (M00971)

[Enzymes]
(EC 2.4.2.-)

[Orthologs]
quillaic acid 3-O-Xyl/L-Rha-1,3-(Gal-1,2)-GlcA-28-O-Xyl-1,4-L-Rha-1,2-Fuc beta-1,3-apiosyltransferase (UGT73CY2, K26491)

[Comment]
apiosyltransferase

[References]
Reed J et al. Elucidation of the pathway for biosynthesis of saponin adjuvants from the soapbark tree. Science 379:1252-1264 (2023) PMID:36952412
